BU 224
Homo sapiens, Comparative Toxicogenomics Database, MeSH C105826

Interactions in context:
- BU 224 inhibits the reaction [SLC22A3 protein results in increased uptake of 1-Methyl-4-phenylpyridinium] (PMID 12411423)
